Type: small molecule
Organism: Homo sapiens

Curated causal relations that act on it:
- 17alpha-hydroxyprogesterone (small molecule) up-regulates the quantity of [this small molecule] as its precursor.
  Evidence (PMID 25855791; Homo sapiens, zona fasciculata): Cytochrome P450 (P450)4 21A2 is the major steroid 21-hydroxylase, which catalyzes the 21-hydroxylation of progesterone and 17alpha-hydroxyprogesterone (17alpha-OH-progesterone) to form 11-deoxycorticosterone and [this small molecule], respectively
- CYP11B1 (Cytochrome P450 11B1, mitochondrial) down-regulates the quantity of [this small molecule] by chemical modification.
  Evidence (PMID 9814482; Homo sapiens, zona fasciculata): Recombinant CYP11B genes encode enzymes that can catalyze conversion of [this small molecule] to cortisol, 18-hydroxycortisol, and 18-oxocortisol.
- CYP11B2 (Cytochrome P450 11B2, mitochondrial) down-regulates the quantity of [this small molecule] by chemical modification.
  Evidence (PMID 9814482; Homo sapiens, zona fasciculata): Recombinant CYP11B genes encode enzymes that can catalyze conversion of [this small molecule] to cortisol, 18-hydroxycortisol, and 18-oxocortisol.
- CYP21A2 (Steroid 21-hydroxylase) down-regulates the quantity of [this small molecule] by chemical modification.
  Evidence (PMID 25855791; Homo sapiens, zona fasciculata): Cytochrome P450 (P450)4 21A2 is the major steroid 21-hydroxylase, which catalyzes the 21-hydroxylation of progesterone and 17alpha-hydroxyprogesterone (17alpha-OH-progesterone) to form 11-deoxycorticosterone and [this small molecule], respectively

Regulated entity: 11-deoxycortisol
Identifier: CHEBI:28324